Compound: beta-Heptaprene
KEGG compound C21718

[Properties]
Formula: C35H56
Exact mass: 476.4382
Mol weight: 476.82

[Reactions]
all-trans-Heptaprenyl diphosphate <=> beta-Heptaprene + Diphosphate (R11855, EC 4.2.3.188)

[Cross-references]
PubChem: 350078295
